DL-methionine and DL-methionyl-DL-methionine increase intestinal development and activate Wnt/Beta-catenin signaling activity in domestic pigeons (Columba livia)
DL-methionine and DL-methionyl-DL-methionine increase intestinal development and activate Wnt/β-catenin signaling activity in domestic pigeons (Columba livia). Chen Zhong, et al. Poult Sci. 2022 Mar;101(3):101644. PMC8743218, F6

Integrated model depicts the mechanism by which DL-methionine and DL-methionyl-DL-methionine intensify FZD7-mediated Wnt/β-catenin signaling activity and the pathway involved in the cellular uptake of DL-methionyl-DL-methionine mediated by PepT1 in the brush border membrane of enterocytes.

Candidate Homo sapiens genes, from OCR of the figure and alias matching: FZD7, CTNNB1, HNF4A, MYC, CCND1, CCND2, CCND3, FAM168B, ACAT1, MAT1A, SLC15A1
